(Man)1(*)2 (cpd21672) in ModelSEED biochemistry

KEGG G10532

Formed in:
- GDP-mannose <=> GDP + (Man)1(*)2 (rxn39654)
Consumed in:
- H2O + (Man)1(*)2 <=> D-Mannose (rxn39651)